Leaf mesophyll, tissue not stated
Oryza sativa, GreenCells

Tissue: tissue not stated

Published markers (6):
- LOC_Os12g17600: -; PCMDB
- LOC_Os02g41860: -; PCMDB
- LOC_Os01g69030: -; PCMDB
- LOC_Os04g47220: -; PCMDB
- LOC_Os06g09450: -; PCMDB
- LOC_Os03g28330: -; PCMDB
